Relations of Homo sapiens DYNLT5 in Comparative Toxicogenomics Database, through Pathway Commons
Gene-to-gene relations here were derived automatically, often by joining two papers through a shared chemical. They need not mean that one gene acts on the other.

DYNLT5 has its expression controlled by PPARA [PMID 19710929].
DYNLT5 is affected by 5-aza-2'-deoxycytidine [PMID 23300844]; CGP 52608 [PMID 28238834]; all-trans-retinoic acid [PMID 33167477]; belinostat [PMID 27188386]; benzo[a]pyrene [PMID 27901495]; cisplatin [PMID 23300844]; paracetamol [PMID 26690555]; pirinixic acid [PMID 19710929]; triclosan [PMID 30510588].
DYNLT5 is in a complex with RORA.